A compound

[Properties]
- Formula: C6H13O9P
- Exact mass: 260.0297
- Mol weight: 260.14

[Pathways]
- Diabetic cardiomyopathy (map05415)

The compound described above: Fructose 3-phosphate
KEGG compound C22310

[Cross-references]
- CAS: 126247-74-3
- PubChem: 497619670
